serine peptidase inhibitor
Organism: Homo sapiens
Source: HGNC, functional category of intercellular communication
Parent category: secreted peptidase inhibitor

Members (10):
- SPINK1, SPINK13, SPINK14, SPINK2, SPINK4, SPINK5, SPINK6, SPINK7, SPINK8, SPINK9